Pathogenesis of Huntington’s Disease: An Emphasis on Molecular Pathways and Prevention by Natural Remedies
Pathogenesis of Huntington’s Disease: An Emphasis on Molecular Pathways and Prevention by Natural Remedies. Zainab Irfan, et al. Brain Sci. 2022 Oct;12(10):1389. PMC9599635, F2

NRSE mediated pathway in a normal individual and diseased patient. In normal individuals, transcription factor REST–NRSF binds to NRSEs in neuronal gene promoters such as in the brain-derived neurotrophic factor (BDNF) gene. By interacting with REST-NRSF in the cytoplasm and lowering its availability in the nucleus to bind to NRSE sites, wild-type htt maintains BDNF synthesis, which is a crucial survival factor for the striatal neurons that die in HD. In these circumstances, activators can bind to the BDNF promoter regions and then recruit the general transcriptional machinery and Pol II, promoting the transcription of BDNF. While in HD, REST-NRSF levels in the nucleus rise as a result of mutant htt’s failure to connect with REST-NRSF in the cytoplasm. In these circumstances, REST-NRSF binds to the NRSE with vigor and stimulates the recruitment of Sin3A-histone-deacetylase complexes (HDACs), which contain histone deacetylase activity for remodeling chromatin into a closed architecture and squelching BDNF transcription. REST stands for repressor-element-1 transcription factor. NRSE stands for neuron-restrictive silencer element.

Possible Homo sapiens genes, matched automatically to the figure's text: REST, CTD, TBP, BDNF, SIN3A, TF
Possible Mus musculus genes, matched automatically to the figure's text: Rest, Tbp, Bdnf, Sin3a
